MNXR179669: R_Bc22

Reaction: L-Phenylalanine_biomass + a tRNAPhe = L-Phenylalanyl-tRNA(Phe)
Not balanced or not checked.

The same reaction in each source database:
- ModelSEED rxn31129 (R_Bc22): L-Phenylalanyl-tRNA(Phe) = tRNA(Phe) + L-Phenylalanine_biomass
